One subsystem of Curated model of A. baumannii ATCC 19606 (BioModels MODEL2406250008), a genome-scale metabolic model of Acinetobacter baumannii ATCC 19606 = CIP 70.34 = JCM 6841: 1 reaction and 4 genes.

- 3-Butyn-1-al + NAD+ + H2O -> 3-Butynoate + NADH + H+ in the cytoplasm. aldehyde dehydrogenase (EC 1.2.1.3), encoded by PROKKA_03701 or PROKKA_02119 or PROKKA_02541 or PROKKA_00219.

Genes: PROKKA_03701, PROKKA_02119, PROKKA_02541, PROKKA_00219

Subsystem: Butanoate metabolism ///